Rhabdomyosarcoma (part 2 of 2)
Organism: Homo sapiens
SIGNOR pathway: SIGNOR-RMSView

Causal relations, from stimulus to outcome:
- AKT (protein family) down-regulates FOXO1 by relocalization.
  Evidence (PMID 18423396; Mus musculus, MEF cell): Akt1/PKBalpha was found to be the major regulator of phosphorylation and nuclear export of FoxO1, whose presence in the nucleus strongly attenuates adipocyte differentiation
- AKT (protein family) up-regulates Proliferation (phenotype) (indirect).
  Evidence (PMID 24743741; Homo sapiens): Activation of PDGFRα stimulates proliferation of PDGFRα(+) cells through PI3K-Akt and MEK2-MAPK signaling pathways, and aberrant accumulation of PDGFRα(+) cells was conspicuous in muscles of patients with both genetic and non-genetic muscle diseases.
  Evidence (PMID 16982699; Mus musculus): Protein kinase B (PKB/Akt) is an important modulator of insulin signaling, cell proliferation, and survival. Using small interfering RNA duplexes in nontransformed mammalian cells, we show that only Akt1 is essential for cell proliferation
- AKT (protein family) down-regulates BRAF by phosphorylation at Ser428 (GPQRERKsSSSSEDR), Thr440 (EDRNRMKtLGRRDSS), Ser364 (FGQRDRSsSAPNVHI).
  Evidence (PMID 10869359; Homo sapiens): We show that phosphorylation of b-raf by akt occurs at multiple residues within its amino terminal regulatory domain, at both the conserved and unique phosphorylation sites. Akt phosphorylated b-raf on s364 and s428 to inactivate its kinase activity b-raf contains three akt consensus sites, table i. One site, ser364 is conserved with c-raf;however, two sites, ser428 and thr439, are unique to b-raf
- AKT (protein family) up-regulates Survival (phenotype) (indirect).
  Evidence (PMID 16288293; Homo sapiens): Akt promotes both cell growth and cell survival by inactivating its downstream substrates including GSK3, BAD, FOXO and TSC2.
  Evidence (PMID 15526160; Homo sapiens, mast cell): c-Kit promotes survival via PI3-kinase-dependent activation of Akt and phosphorylation of Bad, a pro-apoptotic molecule, at S136 in vivo.
- AKT (protein family) up-regulates CTNNB1 by phosphorylation at Ser552 (QDTQRRTsMGGTQQQ).
  Evidence (PMID 17287208; Homo sapiens): Phosphorylation of beta-catenin by akt promotes beta-catenin transcriptional activity we have demonstrated that akt phosphorylates beta-catenin at ser552 in vitro and in vivo.
- AKT (protein family) stabilizes CDKN1A by phosphorylation at Thr145 (QGRKRRQtSMTDFYH).
  Evidence (PMID 16982699; Homo sapiens): Whereas akt1 phosphorylates p21, inducing its release from cdk2 and cytoplasmic localization as previously described for akt, akt2 binds p21 in the region spanning the t145 site of p21, thus competing with phosphorylation by akt1 and inducing its accumulation in the nucleus. These distinct roles of akt/pkb isoforms in modulating proliferation and p21 have important implications for the development of drugs aimed at inhibiting cancer cell proliferation.[...] We next investigated if phosphorylation of p21-t145 interfered with akt2 binding. As shown in fig. ?Fig.8e8e (right lane), phosphorylation of p21 on t145 effectively prevented akt2 interaction.
  Evidence (PMID 16982699; Homo sapiens): Whereas akt1 phosphorylates p21, inducing its release from cdk2 and cytoplasmic localization as previously described for akt.
- AKT (protein family) up-regulates the activity of CTNNB1 (indirect).
  Evidence (PMID 16293724; Homo sapiens): We show that pge2 stimulates colon cancer cell growth through its heterotrimeric guanine nucleotide-binding protein (g protein) coupled receptor, ep2, by a signaling route that involves the activation of phosphoinositide 3-kinase and the protein kinase akt by free g protein bg subunits and the direct association of the g protein as subunit with the regulator of g protein signaling (rgs) domain of axin. This leads to the inactivation and release of glycogen synthase kinase 3b from its complex with axin, thereby relieving the inhibitory phosphorylation of b-catenin and activating its signaling pathway.
- AKT (protein family) down-regulates the activity of CDKN1A by binding.
  Evidence (PMID 16982699; Homo sapiens, myoblast): More importantly, the consequences of phosphorylation of either Thr145 or Ser146 are distinct. When p21 is phosphorylated on Thr145, it localizes to the nucleus and results in the disruption of the association between proliferating cell nuclear antigen and p21. Furthermore, phosphorylation of Thr145 promotes stabilization of p21
- MYC (Myc proto-oncogene protein) up-regulates Proliferation (phenotype) (indirect).
  Evidence (PMID 7882978; Mus musculus, lens fiber): These observations indicate that continued late-stage expression of L-myc affected differentiation processes directly, rather than indirectly through deregulated growth control, whereas constitutive c-myc expression inhibited proliferative arrest, but did not appear to disturb differentiation.
  Evidence (PMID 21408055; Homo sapiens, skeletal muscle): We have demonstrated that following muscle damage, phosphorylated STAT3 (p-STAT3) in SCs increases early (within one hour), inducing downstream target genes (i.e. GP130 and SOCS3), which further regulate the increase in STAT3 production and response (as induced via IL-6), leading to increased cMyc expression, which drives cell proliferation
  Evidence (PMID 9552384; Homo sapiens): C-myc has emerged as one of the central regulators of mammalian cell proliferation.
- MYC represses the expression of CDKN1A by transcriptional regulation.
  Evidence (PMID 12835716; Homo sapiens): C-myc also directly represses transcription of cdk kinase inhibitors including p27kip1, p21cip1, p15ink4b and p16ink4a
  Evidence (PMID 20551174; Homo sapiens, lymphoma cell): In tissue culture, ectopic expression of Myc suppresses the cell cycle arrest that occurs in response to several anti-mitogenic signals such as transforming growth factor β (TGFβ), since Myc represses expression of the cyclin-dependent kinase inhibitors (CKIs) p15ink4b, p21cip1, and p57kip2 via interaction with Miz1
- MYC represses the expression of CDKN2A by transcriptional regulation.
  Evidence (PMID 12835716; Homo sapiens): C-myc also directly represses transcription of cdk kinase inhibitors including p27kip1, p21cip1, p15ink4b and p16ink4a
  Evidence (PMID 20551174; Homo sapiens, lymphoma cell): In tissue culture, ectopic expression of Myc suppresses the cell cycle arrest that occurs in response to several anti-mitogenic signals such as transforming growth factor β (TGFβ), since Myc represses expression of the cyclin-dependent kinase inhibitors (CKIs) p15ink4b, p21cip1, and p57kip2 via interaction with Miz1
- KRAS (GTPase KRas) up-regulates the activity of BRAF by binding.
  Evidence (PMID 21779497; Homo sapiens): The raf family of proteins (raf-1, a-raf, and b-raf) is serine/threonine kinases that bind to the effector region of ras-gtp, thus inducing translocation of the protein to the plasma membrane. Once there, raf proteins are activated and phosphorylated by different protein kinases.
- KRAS up-regulates PIK3CA by binding.
  Evidence (PMID 21779497; Homo sapiens): Grb2 binds and activates sos, which then activates ras, and this activates p110 independently of p85./it was also described that ras interacts with pi3k in a direct manner./lysine residue 227 is essential for the interaction of ras with pi3k phosphatidylinositol 3-kinase (pi3k) is one of the main effector pathways of ras, regulating cell growth, cell cycle entry, cell survival, cytoskeleton reorganization, and metabolism.
- HGF (Hepatocyte growth factor) up-regulates the activity of MET by binding.
  Evidence (PMID 33905375; Homo sapiens, pancreatic cancer cell line): ICAF mediator Hgf promotes PDAC and CRC metastatic tumor growth. Hgf promotes tumor cell proliferation through Met receptor.
  Evidence (PMID 37450419; in vitro): Activation of MET by HGF. MET and HGF form the asymmetric 2 : 2 complex. The dimeric METundergoes autophosphorylation and activates downstream signaling pathways, leading to cellular responses
- HGF up-regulates MET by binding.
  Evidence (PMID 8380735; Homo sapiens): Hgf is the ligand for p190met, the receptor tyrosine kinase encoded by the met proto-oncogene.
- BRAF (Serine/threonine-protein kinase B-raf) up-regulates the activity of ERK1/2 (protein family) (indirect).
  Evidence (PMID 21900390; Homo sapiens): RAF, a cytoplasmic serine-threonine protein kinase, is a member of the RAS-RAF-MEK-ERK cell-signaling pathway [also known as the MAP kinase (MAPK) pathway], and it plays an essential role in mediating cellular differentiation, proliferation, senescence, and survival in response to extracellular cues. Raf phosphorylates and activates MAP-ERK kinase (MEK), which phosphorylates and activates extracellular signal-regulated kinase (ERK).
- BRAF up-regulates the activity of MEK1/2 (protein family) by phosphorylation.
  Evidence (PMID 21900390; Homo sapiens): BRAFV600E has been shown to initiate thyroid follicular cell transformation. The BRAFV600E mutation disrupts the hydrophobic interaction, enabling the BRAF kinase to fold into a catalytically active formation, resulting in an almost 500-fold increase in kinase activity. Mutant BRAF can dimerize and activate MEK without Ras activation.
  Evidence (PMID 8413257; in vitro): Raf-1 phosphorylation of MEK activated it, as judged by its ability to stimulate the phosphorylation of myelin basic protein by glutathione S-transferase-ERK1.
  Evidence (PMID 8131746; Mus musculus): Activation of mek family kinases requires phosphorylation of two conserved ser/thr residueserine residues 218 and 222 of human mek1 are the primary sites for phosphorylation by c-raf.
- BRAF down-regulates the activity of BRAF by phosphorylation at Ser467 (GQRIGSGsFGTVYKG), Ser465 (TVGQRIGsGSFGTVY), Ser614 (SHQFEQLsGSILWMA).
  Evidence (PMID 31929109; Homo sapiens): We previously identified that BRAFWT can autophosphorylate its P-loop (Ser-465/Ser-467) to inactivate itself in the absence of native substrate MEK
  Evidence (PMID 27345148; Homo sapiens, HEK-293T cell): The phosphorylation of S614 is mitogen inducible and the result of autophosphorylation. These data suggest that phosphorylation at this site is inhibitory, and part of the physiological shut-down mechanism of BRAF signalling.
- BRAF up-regulates MEK1/2 (protein family) by phosphorylation.
  Evidence (PMID 8668348; Homo sapiens): We show that, consequently, b-raf interacts with mek-1 and mek-2 with a better affinity than does c-raf-1, thus strengthening the notion that b-raf is a stronger mek activator than c-raf-l.
- BRAF up-regulates the activity of PAX3 by phosphorylation at Ser205 (APQSDEGsDIDSEPD).
  Evidence (PMID 27906130; Homo sapiens): BRAF activates PAX3 to control muscle precursor cell migration during forelimb muscle development. We found that BRAF clearly induced phosphorylation of PAX3 at Ser205 in both cell types (XREF_FIG).
- MYOD1 (Myoblast determination protein 1) up-regulates CDKN1A (indirect).
  Evidence (PMID 7791789; Mus musculus): The upregulation of p21 occurred at the levels of mrna and protein,
- MYOD1 up-regulates CDKN1A by transcriptional regulation.
  Evidence (PMID 25211658; Homo sapiens): P21 is regulated by MyoD and myogenin in normal muscle cells and the inactivation of these factors in RMS cells contributes to the silencing of p21 in RMS cells
- MYOD1 increases the expression of CDKN1A by transcriptional regulation.
  Evidence (PMID 10373569; Mus musculus, C2C12 cell): Here we report that, at the onset of differentiation, activation by MyoD of the Rb, p21, and cyclin D3 genes occurs in the absence of new protein synthesis and with the requirement of the p300 transcriptional coactivator.
- MYOD1 increases the expression of MYOG by transcriptional regulation.
  Evidence (PMID 12694204; skeletal muscle): We conclude that MyoD is the major MRF that binds to the E-box from the myogenin promoter during differentiation.
  Evidence (PMID 18676376; Homo sapiens): provide a novel transcriptional paradigm for the first steps of myogenesis, where a calcineurin/NFATc3 pathway regulates myogenin induction in cooperation with MyoD during myogenesis.
  Evidence (PMID 15870273; Homo sapiens, muscle): We observed that the homeodomain factor pbx1, which cooperates with myod to stimulate myogenin expression, is constitutively bound to the myogenin promoter in a swi/snf-independent manner, suggesting a two-step mechanism in which myod initially interacts indirectly with the myogenin promoter and attracts chromatin-remodeling enzymes, which then facilitate direct binding by myod and other regulatory proteins.
  Evidence (PMID 15870273; skeletal muscle): We suggest that the interaction between MyoD and Pbx is necessary to initially target MyoD to the myogenin promoter
- MYOD1 up-regulates Skeletal_muscle_differentiation (phenotype) (indirect).
  Evidence (PMID 8288123; Homo sapiens): The myogenic regulators myod, myogenin, myf5, and mrf4 share -80% amino acid identity within a basic helix-loop-helix (bHLH) motif that mediates dimerization and dna binding. [...] myogenic bHLH proteins form heterodimers with ubiquitous bHLH proteins, known as e proteins, and activate the transcription of muscle-specific genes by binding to the e-box consensus sequence (canntg) in muscle gene promoters and enhancers.
- CTNNB1 (Catenin beta-1) up-regulates Proliferation (phenotype) (indirect).
  Evidence (PMID 23645839; Homo sapiens): For example, prostaglandin E2 (PGE2), 1 of the major metabolites downstream of both COX-1 and COX-2, has been shown to activate β-catenin–dependent signaling in hematopoietic stem cells (HSCs) and promote HSC expansion
  Evidence (PMID 18697834; Homo sapiens): we showed that β-catenin, a key component of the canonical Wnt-signalling cascade, is present in quiescent satellite cells in the inactive form, but subsequently becomes activated following satellite-cell activation. This observation suggests that the proliferation initiated by the Wnt-signalling cascade does not have to rely on transcription of β-catenin, but rather on activation of this protein, which is already present within the quiescent satellite cells.
- CTNNB1 increases the expression of MYC by transcriptional regulation (indirect).
  Evidence (PMID 16510874; Homo sapiens): Beta-cat promotes h3k4 trimethylation at the c-myc gene in vivo. H3k4 trimethylation in vivo requires prior ubiquitination of h2b, and we find that ubiquitin is necessary for transcription initiation on chromatin but not nonchromatin templates in vitro.Chromatin Immunoprecipitation experiments reveal that beta-cat recruits pygopus, bcl-9/legless, and mll/set1-type complexes to the c-myc enhancertogether with the negative wnt regulators, apc, and betatrcp.
- CTNNB1 up-regulates the activity of MYOD1 by binding.
  Evidence (PMID 18316399; Homo sapiens, muscle): We showed that beta-catenin interacts directly with myod, a basic helix-loop-helix transcription factor essential for muscle differentiation and enhances its binding to e box elements and transcriptional activity.
  Evidence (PMID 18316399): Together, these results suggest that B-Cat increases MyoD binding to E box elements
- GRB2 (Growth factor receptor-bound protein 2) up-regulates the activity of SOS1 by relocalization.
  Evidence (PMID 10570290; Homo sapiens, U-937 cell; GRB2 associated guanine nucleotide exchange factor Sos activates Ras through the exchange of GDP for GTP): Grb2 binds and activates sos, which then activates ras, and this activates p110 independently of p85.
  Evidence (PMID 8479541; Homo sapiens; GRB2 associated guanine nucleotide exchange factor Sos activates Ras through the exchange of GDP for GTP): Furthermore, our results indicate that the interaction domains of sos1 and grb2 have evolved so as to bind ligands not with maximal strength but with specificities and affinities that maintain cooperativity. Grb2 binds and activates sos, which then activates ras, and this activates p110 independently of p85.
  Evidence (PMID 23452850; Mus musculus, embryonic cell line; GRB2 associated guanine nucleotide exchange factor Sos activates Ras through the exchange of GDP for GTP): Interaction domains of sos1/grb2 are finely tuned for cooperative control of embryonic stem cell fate.
- GRB2 up-regulates GAB1 by binding.
  Evidence (PMID 12766170; Homo sapiens; Grb2-associated binding (Gab) scaffolding/adapter proteins are a family of three members including mammalian Gab1, Gab2, and Gab3 that are highly conserved.): The gab1 docking protein forms a platform for the assembly of a multiprotein signaling complex downstream from receptor tyrosine kinases. In general, recruitment of gab1 occurs indirectly, via the adapter protein grb2
- SOS1 (Son of sevenless homolog 1) up-regulates KRAS as a guanine nucleotide exchange factor.
  Evidence (PMID 25624485; Homo sapiens; Ras proteins bind GDP/GTP and possess intrinsic GTPase activity.): Because the KRAS-GDP to KRAS-GTP transition catalyzed by the GEF, son of sevenless 1 (SOS1), represents the rate-limiting step for nucleotide exchange, disrupting the activating SOS1/KRAS protein interaction has also been the focus of drug development efforts
- FOXO1 (Forkhead box protein O1) down-regulates the activity of STAT3 by binding.
  Evidence (PMID 25510553; Homo sapiens, HEK-293 cell): FoxO1, which is up-regulated during early stages of diet-induced leptin resistance, directly interacts with STAT3 and prevents STAT3 from binding to specificity protein 1 (SP1)-pro-opiomelanocortin (POMC) promoter complex, and thereby inhibits STAT3-mediated regulation of POMC transcription.
- GAB1 (GRB2-associated-binding protein 1) up-regulates PIK3CA by binding.
  Evidence (PMID 11043767; Homo sapiens): We have shown that gab1 colocalizes pi3k with sh2 domain-containing inositol phosphatase (ship) and shp2, two enzymes that regulate pi3k-dependent signaling. The src homology 2 (sh2) domain of the phosphatidylinositol 3-kinase (pi3k) regulatory subunit binds gab1 in a phosphorylation-independent manner. Moreover, the regulatory subunit of pi3k can mediate the association of gab1 and receptor protein-tyrosine kinases including the insulin, egf, and ngf receptors, all of which phosphorylate gab1.
- MEK1/2 (protein family: MAP2K2, MAP2K1) up-regulates the activity of ERK1/2 (protein family) by phosphorylation.
  Evidence (PMID 11730323; Mus musculus): Raf proteins have been shown to phosphorylate and activate MAPKKs (MAP kinase kinases) called MEKs (MAPK or ERK kinases) which in turn phosphorylate and activate MAPKs (MAP kinases) called ERKs
- MEK1/2 (protein family) up-regulates ERK1/2 (protein family) by phosphorylation.
  Evidence (PMID 11971971; Homo sapiens): Mapk1 is phosphorylated by map2k1/mek1 and map2k2/mek2 on thr-185 and tyr-187 in response to external stimuli like insulin or ngf. Both phosphorylations are required for activity.
- MEK1/2 (protein family) down-regulates MEK1/2 (protein family) (indirect).
  Evidence (PMID 18481201; Homo sapiens): Pd98059, a specific inhibitor of mek in addition, immunoblot and immunostaining analysis revealed that phosphorylation of erk was increased by treatment with sb203580;whereas pd98059 increased the phosphorylation of p38, which implies a seesaw-like balance between erk and p38 phosphorylation.
- MET (Hepatocyte growth factor receptor) up-regulates the activity of STAT3 by phosphorylation.
  Evidence (PMID 30143645; Homo sapiens): It has been reported that c-Met can activate STAT3 at the endosome and phosphorylated STAT3 induced by c-Met is colocalized with EEA1, an early endosome marker.
- MET up-regulates the activity of GRB2 by binding.
  Evidence (PMID 22128289; Homo sapiens): For activation of the mitogen-activated protein kinase (MAPK) cascades, c-MET activation stimulates the activity of the rat sarcoma viral oncogene homolog (RAS) guanine nucleotide exchanger son of sevenless (SOS) via binding with SHC and GRB2 leading to the activation of RAS.
- MET up-regulates the activity of GAB1 by phosphorylation at Tyr659 (VADERVDyVVVDQQK), Tyr589 (SHDSEENyVPMNPNL), Tyr627 (KGDKQVEyLDLDLDS), Tyr285 (TEADGELyVFNTPSG).
  Evidence (PMID 10734310; Homo sapiens, A-549 cell): Gab-1 is phosphorylated on the same residues by HGF and EGF receptors. Among 16 peptides only nine were phosphorylated by the EGF and HGF receptors, namely peptides containing the tyrosine residues 285, 307, 373, 407, 448, 473, 590, 628 and 660. we show that in the response to HGF or EGF, Gab1 is phosphorylated in vivo on the same residues. However, a sustained activation of signaling pathways downstream to Gab1 (as a result of its sustained phosphorylation) is achieved only in response to HGF.
- MET up-regulates Proliferation (phenotype) (indirect).
  Evidence (PMID 33905375; Homo sapiens, pancreatic cancer cell line): ICAF mediator Hgf promotes PDAC and CRC metastatic tumor growth. Hgf promotes tumor cell proliferation through Met receptor.
- MET up-regulates MET by phosphorylation at Tyr1235 (DMYDKEYySVHNKTG), Tyr1234 (RDMYDKEyYSVHNKT).
  Evidence (PMID 8302603; Homo sapiens): Previous work has shown that autophosphorylation of p190met enhances its enzymatic activity and that the major phosphorylation site is tyr1235, located in the catalytic domainonly the replacement of both tyr1234 and tyr1235 yielded a mutant which completely lost the ability to be activated by autophosphorylation
- MYOG (Myogenin) represses the expression of CDKN1A by transcriptional regulation.
  Evidence (PMID 25211658; Homo sapiens): P21 is regulated by MyoD and myogenin in normal muscle cells and the inactivation of these factors in RMS cells contributes to the silencing of p21 in RMS cells
- MYOG up-regulates MYOG by transcriptional regulation; target in SWI/SNF complex.
  Evidence (PMID 17194702; Homo sapiens): Upon the expression of myogenin, myogenin, mef2d, and brg1 localize to the myogenin promoter to maintain myogenin expression./ Swi/snf chromatin-remodeling activity is required for myogenin expression in differentiated skeletal muscle
- MYOG up-regulates Skeletal_muscle_differentiation (phenotype) (indirect).
  Evidence (PMID 28163303; Homo sapiens, skeletal muscle): During early stages of myogenesis, CIITA binds directly to myogenin (MYOG) and inactivates it, preventing MYOG-mediated induction of myogenic genes that are required for muscle differentiation and function
  Evidence (PMID 8288123; Homo sapiens, muscle): The myogenic regulators myod, myogenin, myf5, and mrf4 share -80% amino acid identity within a basic helix-loop--helix (bhlh) motif that mediates dimerization and dna binding. / myogenic bhlh proteins form heterodimers with ubiquitous bhlh proteins, known as e proteins, and activate the transcription of muscle-specific genes by binding to the e-box consensus sequence (canntg) in muscle gene promoters and enancers.
- MYOG up-regulates the activity of Skeletal_muscle_differentiation (phenotype) (indirect).
  Evidence (PMID 7532173; skeletal muscle): These results suggest that at least initially, the muscle-forming regions contained cells with myogenic potential, and that this potential is lost in the myogenin mutants as development proceeds.
- MYOG destabilizes PAX7 (indirect).
  Evidence (PMID 17548510; Mus musculus, C3H10T1/2 cell): Indeed, we observed a reduction in Pax7 protein levels upon ectopic myogenin expression in MM14 myoblasts, even under proliferation conditions
- PAX3 (Paired box protein Pax-3) increases the expression of FGFR4 by transcriptional regulation.
  Evidence (PMID 25211658; Homo sapiens): FGFR4 is a transcriptional target of PAX3 and the PAX3-FOXO1 fusion protein found in ARMS.
- PAX3 increases the expression of MYOD1 by transcriptional regulation (indirect).
  Evidence (PMID 18854138; Homo sapiens, myoblast): Our cell-based assays and in vitro studies reveal a tight codependent partnership between foxo3 and pax3/7 to coordinately recruit rna polymerase ii and form a preinitiation complex (pic) to activate myod transcription in myoblasts.
- PAX3 increases the expression of TBX2 by transcriptional regulation.
  Evidence (PMID 25211658; Homo sapiens, rhabdomyosarcoma cell line): We have recently found that a T-box gene family member, TBX2, is highly overexpressed in both ERMS and ARMS cells (Zhu et al, 2014). The regulation of TBX2 is uncharacterised in RMS cells, but is likely to link TBX2 expression to the known deregulation of signalling pathways in RMS. In melanoma cells, TBX2 is regulated by PAX3
- PIK3CA (Phosphatidylinositol 4,5-bisphosphate 3-kinase catalytic subunit alpha isoform) up-regulates the activity of AKT (protein family) (indirect).
  Evidence (PMID 19573809; Homo sapiens, breast cancer cell): However, here we show through phosphoprotein profiling and functional genomic studies that many PIK3CA mutant cancer cell lines and human breast tumors exhibit only minimal AKT activation and a diminished reliance on AKT for anchorage-independent growth
- PIK3CA up-regulates the activity of AKT (protein family) by phosphorylation.
  Evidence (PMID 12167717; Homo sapiens): PKB induction requires phosphorylation of two critical residues, threonine 308 in the activation loop and serine 473 near the carboxyl terminus. Membrane localization of PKB was found to be a primary determinant of serine 473 phosphorylation. PI3K activity was equally important for promoting phosphorylation of serine 473,
- PIK3CA up-regulates Survival (phenotype) (indirect).
  Evidence (PMID 14665640; Chlorocebus aethiops, COS cell): Signal transduction pathways triggered by Tie2 have been extensively examined. Tyr-1101of Tie2 directly associates in a phosphotyrosine (pTyr)-dependent manner with the p85 regulatory subunit of phosphatidylinositol (PI) 3-kinase, which in turn activate PI 3-kinase, leading to cell motility and survival
- CDKN2A (Cyclin-dependent kinase inhibitor 2A) down-regulates Proliferation (phenotype) (indirect).
  Evidence (PMID 7972006; Homo sapiens, carcinoma cell): Transfection of the p16INK4 cDNA expression vector into carcinoma cells inhibits their colony-forming efficiency and the p16INK4 expressing cells are selected against with continued passage in vitro. These results are consistent with the hypothesis that p16INK4 is a tumor-suppressor protein and that genetic and epigenetic abnormalities in genes controlling the G1 checkpoint can lead to both escape from senescence and cancer formation.
- CDKN2A down-regulates the activity of CyclinD/CDK4 (complex) by binding.
  Evidence (PMID 8891723; Homo sapiens): The first group, including p16ink4a, p15ink4b,p18ink4cand p19ink4d, is specific for the g1 cdks,cdk4and cdk6, inhibiting the kinase activity of cyclin d/cdk4-cdk6 complexes on prb.
  Evidence (PMID 11154267; Homo sapiens): Overexpression of p16INK4a in cells with functional pRb results in inhibition of both Cdk4- and Cdk6-associated kinase activity and pRb phosphorylation, with subsequent cell cycle arrest (46, 50). In addition, inhibition of D cyclin-Cdk4 complex formation by p16INK4a prevents sequestration of p21Cip1 and p27Kip1 by these complexes in early G1, leading to suppression of cyclin E-Cdk2 activity
- PAX7 (Paired box protein Pax-7) increases the expression of MYOD1 by transcriptional regulation (indirect).
  Evidence (PMID 18854138; Homo sapiens): Our cell-based assays and in vitro studies reveal a tight codependent partnership between foxo3 and pax3/7 to coordinately recruit rna polymerase ii and form a preinitiation complex (pic) to activate myod transcription in myoblasts.
- PAX7 destabilizes MYOD1 (indirect).
  Evidence (PMID 17548510; Mus musculus): Previously, we showed that Pax7 overexpression in adult primary myoblasts down-regulates MyoD and prevents myogenin induction, inhibiting myogenesis. We show that Pax7 prevents muscle differentiation independently of its transcriptional activity, affecting MyoD function. [...] Pax7 expression affects MyoD protein stability
- PAX7 down-regulates Skeletal_muscle_differentiation (phenotype) (indirect).
  Evidence (PMID 22493066; Homo sapiens, skeletal muscle, satellite cell): Constitutive Notch Activation Upregulates Pax7 and Promotes the Self-Renewal of Skeletal Muscle Satellite Cells
- TBX2 (T-box transcription factor TBX2) down-regulates the activity of MYOD1 by binding.
  Evidence (PMID 24470334; Homo sapiens): We have found that TBX2 is highly up regulated in both ERMS and ARMS subtypes of RMS and demonstrate that TBX2 is a repressor of myogenesis by binding to MyoD and myogenin and inhibiting their activity.
- TBX2 represses the expression of CDKN1A by transcriptional regulation.
  Evidence (PMID 25211658; Homo sapiens, rhabdomyosarcoma cell line): TBX2 and TBX3 function as transcriptional repressors and both have been shown to inhibit myogenesis (Carlson et al, 2002; Zhu et al, 2014). Abnormal expression of TBX2 has been reported in several cancers including breast, pancreas, and melanoma, where it has been shown to drive proliferation (reviewed in Abrahams et al (2010)). As has been previously shown in other cell types, TBX2 was found to induce a downregulation of p14/19ARF and function as a direct repressor of p21 in RMS
- TBX2 up-regulates Proliferation (phenotype) (indirect).
  Evidence (PMID 24470334; Homo sapiens): TBX2 blocks myogenesis and promotes proliferation in rhabdomyosarcoma cells
- TBX2 down-regulates Skeletal_muscle_differentiation (phenotype) (indirect).
  Evidence (PMID 24470334; Homo sapiens): TBX2 blocks myogenesis and promotes proliferation in rhabdomyosarcoma cells
- TBX2 down-regulates the activity of MYOG by binding.
  Evidence (PMID 24470334; Homo sapiens): We have found that TBX2 is highly up regulated in both ERMS and ARMS subtypes of RMS and demonstrate that TBX2 is a repressor of myogenesis by binding to MyoD and myogenin and inhibiting their activity.
- CyclinD/CDK4 (complex: CDK4, CCND1) down-regulates MYOD1 by binding.
  Evidence (PMID 21902831; Homo sapiens): In contrast to cdk2, cyclin d/cdk4 blocks myod activity through an as yet unclear mechanism that may involve direct binding. Cyclin d/cdk4 can also block the activity of myogenin and all mef2 isoforms.
- CyclinD/CDK4 (complex) down-regulates MYOG by binding.
  Evidence (PMID 21902831; Homo sapiens): In contrast to cdk2, cyclin d/cdk4 blocks myod activity through an as yet unclear mechanism that may involve direct binding. Cyclin d/cdk4 can also block the activity of myogenin and all mef2 isoforms.

Genes: AKT1, AKT2, AKT3, BRAF, CCND1, CDK4, CDKN1A, CDKN2A, CTNNB1, F8TAD1, FGF1, FGFR4, FOXO1, GAB1, GRB2, HGF, IGF1, IGF1R, IGF2, J9SW06, KRAS, MAP2K1, MAP2K2, MAPK1, MAPK3, MET, MYC, MYOD1, MYOG, PAX3, PAX7, PDGFA, PDGFB, PDGFRA, PDPK1, PIK3CA, SOS1, SRC, STAT3, TBX2